A glycan

Properties
Mass: 1851.7
Composition: (Gal)7 (GalNAc)1 (GlcNAc)1 (LFuc)2

Name of this glycan: (Gal)7 (GalNAc)1 (GlcNAc)1 (LFuc)2
KEGG glycan G11578

Cross-references
GlyTouCan: G41987CJ
JCGGDB: JCGG-STR015636

References
Delplace F et al. Species specificity of O-linked carbohydrate chains of the oviducal mucins in amphibians: structural analysis of neutral oligosaccharide alditols released by reductive beta-elimination from the egg-jelly coats of Rana clamitans. Biochem J 363:457-71 (2002) PMID:11964146
